PHKA1 (Homo sapiens): relations recorded in Comparative Toxicogenomics Database
Gene-to-gene relations here were derived automatically, often by joining two papers through a shared chemical. They need not mean that one gene acts on the other.

PHKA1 has its expression controlled by TGFB1 [PMID 30165855].
PHKA1 is affected by 17beta-estradiol [PMID 30165855]; 4,4'-sulfonyldiphenol [PMID 31121516]; FR900359 [PMID 37730182]; acrolein [PMID 32699268]; aflatoxin B1 [PMID 27153756]; all-trans-retinoic acid [PMID 33167477]; alpha-pinene [PMID 32699268]; amiodarone [PMID 19774075]; atrazine [PMID 22378314]; benzo[a]pyrene [PMID 27901495]; bisphenol F [PMID 31121516]; butanal [PMID 26079696]; copper(II) sulfate [PMID 19549813]; coumarin [PMID 35688186]; methylmercury chloride [PMID 28001369]; nickel sulfate [PMID 22714537]; ozone [PMID 32699268]; paracetamol [PMID 25458485]; potassium chromate [PMID 22714537]; rotenone [PMID 33512557]; sulforaphane [PMID 31838189]; temozolomide [PMID 31758290]; valproic acid [PMID 23527032, 28001369, 29154799]; volatile organic compound [PMID 32699268].